Endosulfan
Gallus gallus, Comparative Toxicogenomics Database, MeSH D004726

Endosulfan results in decreased activity of protein:
- ACHE, CAT (PMID 18443843)

Interactions in context:
- [Endosulfan co-treated with Arsenic] results in decreased activity of ACHE protein (PMID 18443843)
- [Endosulfan co-treated with Arsenic] results in decreased activity of CAT protein (PMID 18443843)
- Endosulfan binds to and results in increased activity of ESR1 protein (PMID 33049310)
